EC 2.4.1.390: 4,3-alpha-GTase (BRENDA)

Gangoiti, J.; van Leeuwen, S.S.; Gerwig, G.J.; Duboux, S.; Vafiadi, C.; Pijning, T.; Dijkhuizen, L. 4,3-alpha-Glucanotransferase, a novel reaction specificity in glycoside hydrolase family 70 and clan GH-H (2017), Sci. Rep., 7, 39761.
Organisms: Limosilactobacillus fermentum
Protein: A0A1D7ZV76 (cf. EC 2.4.1.5)
Natural substrates and products: amylose V -> alpha-glucans with alternating alpha (1 ->3)/alpha (1->4)-linkages and with alpha(1->3,4) branching points + D-glucose; maltoheptaose -> alpha-glucans with alternating alpha (1 ->3)/alpha (1->4)-linkages and with alpha(1->3,4) branching points + D-glucose; maltohexaose -> alpha-glucans with alternating alpha (1 ->3)/alpha (1->4)-linkages and with alpha(1->3,4) branching points + D-glucose; maltopentaose -> alpha-glucans with alternating alpha (1 ->3)/alpha (1->4)-linkages and with alpha(1->3,4) branching points + D-glucose; GtfB displays both hydrolysis and transglycosylase (disproportionation) activity on malto-oligosaccharides of DP 6 and 7. GtfB is not active on malto-oligosaccharides of DP below 4 and shows low disproportionating activity with maltopentaose. The enzyme fails to act on sucrose, panose, nigerose, and isomalto-oligosaccharides with DP2, DP3, and DP5
Substrates and products: amylose V -> alpha-glucans with alternating alpha (1 ->3)/alpha (1->4)-linkages and with alpha(1->3,4) branching points + maltose; maltoheptaose -> alpha-glucans with alternating alpha (1 ->3)/alpha (1->4)-linkages and with alpha(1->3,4) branching points + maltose; maltohexaose -> alpha-glucans with alternating alpha (1 ->3)/alpha (1->4)-linkages and with alpha(1->3,4) branching points + maltose; maltopentaose -> alpha-glucans with alternating alpha (1 ->3)/alpha (1->4)-linkages and with alpha(1->3,4) branching points + maltose
Function: physiological function (enzyme acts as a 4,3-alpha-glucanotransferase, converting amylose into a new type of alpha-glucan with alternating alpha (1 ->3)/alpha (1->4)-linkages and with alpha(1->3,4) branching points)
Localisation: extracellular (predicted by in silico analysis, protein contains the classical Gram-positive N-terminal signal peptide of 39 amino acids)
Subunits: x * 180000, calculated from sequence
pH optimum: 5.5
pH range: 4-6 (more than 80% of maximum activity)
Temperature optimum: 50 °C
Temperature range: 30-60 °C
Thermal stability: 45 °C (enzyme shows low stability at temperatures above 45°C in 20 mM Tris-HCl buffer pH 8.0)
Crystal structure: homology modeling of structure
Cloning: expression in Escherichia coli
Purification: recombinant protein, purification from soluble fraction by metal chelate chromatography and anion-exchange chromatography
Names used: GtfB; LACFE_CDS0221

Biyikli, A.; Nicin, R.; Dertli, E.; Simsek, O. Extracellular recombinant production of 4,6 and 4,3 alpha-glucanotransferases in Lactococcus lactis (2023), Enzyme Microb. Technol., 164, 110175.
Organisms: Limosilactobacillus fermentum, Limosilactobacillus fermentum PFC282
Substrates and products: maltoheptaose -> malto-oligosaccaride [Limosilactobacillus fermentum, Limosilactobacillus fermentum PFC282]; maltohexaose -> malto-oligosaccaride [Limosilactobacillus fermentum, Limosilactobacillus fermentum PFC282]; maltose -> malto-oligosaccaride [Limosilactobacillus fermentum, Limosilactobacillus fermentum PFC282]; starch -> malto-oligosaccaride [Limosilactobacillus fermentum, Limosilactobacillus fermentum PFC282]
pH optimum: 5.5 [Limosilactobacillus fermentum]
pH range: 3.5-7.5 (pH 3.5: about 45% of maximal activity, pH 7.5: about 45% of maximal activity) [Limosilactobacillus fermentum]
Temperature optimum: 40 °C [Limosilactobacillus fermentum]
Cloning: 4,6-alpha-GTase (cf. EC 2.4.1.394) and 4,3-alpha-GTase genes from Limosilactobacillus reuteri E81 and Limosilactobacillus fermentum PFC282 respectively are transformed into the plasmid pLEB124 vector having the signal peptide usp45 under the P45 continuous promoter and are successfully expressed in Lactococcus lactis MG1363 [Limosilactobacillus fermentum]
Names used: 4,3-alpha-GTase [Limosilactobacillus fermentum]

Yang, Y.; Sun, Y.; Zhang, T.; Hamaker, B.R.; Miao, M. Insights into the catalytic properties of 4,3-alpha-glucanotransferase to guide the biofabrication of alpha-glucans with low digestibility (2024), Food Funct., 15, 8274-8285.
Organisms: Limosilactobacillus fermentum
Protein: A0A1D7ZV76 (cf. EC 2.4.1.5; cf. EC 2.4.1.5)
Substrates and products: high-amylose maize starch -> ?; maize starch -> ?; 4,3-alpha-GTase has a stronger affinity for linear starch chains than for branched glucan chains. The affinity of 4,3-alpha-GTase for alpha-1,4 linked glucan chains is positively correlated with the degree of polymerization of the substrate. Oligosaccharides are the receptor molecules of 4,3-alpha-GTase. Therefore the hydrolytic activity of the enzyme is preferentially presented when the enzyme was incubated with long-chain alpha-1,4 glucans. Longchain alpha-1,4 linked glucan chains are the preferred donor molecules for the enzymatic transglycosylation reaction, and the higher degree of polymerization value results in higher efficiency of the transglycosylation reaction; waxy maize starch -> ?
Metals and ions: Ca2+ (1 mM, stimulates activity by 2.22fold)
Inhibitors (-): Al3+; Co2+; Cu2+; Fe2+; Pb2+
Subunits: x * 100000, SDS-PAGE
Molecular weight: 100000 Da (SDS-PAGE)
pH optimum: 5.5
pH range: 5-6.5 (more than 90% activity between pH 5.0-6.5)
Temperature optimum: 40 °C
Temperature range: 30-50 °C (more than 90% activity between 30°C-50°C)
Thermal stability: 40 °C (6 h, approximately 90% residual activity is retained); 45 °C (6 h, more than 60% residual activity is retained); 50 °C (6 h, more than 40% residual activity is retained)
Cloning: expression in Escherichia coli
Names used: 4,3-alpha-GTase

Ryu, H.J.; Song, Y.B.; Choi, W.; Yoo, S.H.; Lee, B.H. Macromolecular alpha-glucans with alpha-1,3/alpha-1,4 branching structures produced using dual glycosyltransferases Elucidation of physicochemical and slowly digestible properties (2023), Int. J. Biol. Macromol., 242, 124921.
Organisms: Limosilactobacillus fermentum
Application: food industry (synthesis of alpha-glucans with alpha-1,4 and alpha-1,3 linkages by a dual enzyme reaction combining amylosucrase from Neisseria polysaccharea (cf. EC 2.4.1.4) and 4,3-alpha-glucanotransferase from Lactobacillus fermentum NCC 29704. The alpha-glucans with alpha-1,4 and alpha-1,3 linkages can be utilized as slowly digestible and prebiotic ingredients in the gastrointestinal tract due to their linkage patterns and high molecular weights)
Names used: 4,3-alphaGT

Chen, Y.; Dong, J.; Li, X.; Jin, Z.; Svensson, B.; Bai, Y. Acceptor subsite mutants of Limosilactobacillus fermentum NCC 2970 GtfB 4,3-alpha-glucanotransferase regulate the ratio of (alpha1->3)/(alpha1->6) linkages in biosynthesized alpha-glucans (2024), J. Agric. Food Chem., 72, 19994-20004.
Organisms: Limosilactobacillus fermentum, Limosilactobacillus fermentum NCC 2970
Protein: A0A1D7ZV76 (cf. EC 2.4.1.5; cf. EC 2.4.1.5) [Limosilactobacillus fermentum, Limosilactobacillus fermentum NCC 2970]
Substrates and products: amylose -> ? (besides native (alpha1->4) and (alpha1->3) linkages, the mutant enzymes G1028R and D991N show 8 and 10% (alpha1->6) linkage increases compared to 1% for wild-type in products) [Limosilactobacillus fermentum, Limosilactobacillus fermentum NCC 2970]
KM: for amylose (Km: 0.61 mg/ml, pH 5.0, 40°C, wild-type enzyme) [Limosilactobacillus fermentum]; for amylose (Km: 0.53 mg/ml, pH 5.0, 40°C, mutant enzyme A1398Y) [Limosilactobacillus fermentum]; for amylose (Km: 3.96 mg/ml, pH 5.0, 40°C, mutant enzyme G1028R) [Limosilactobacillus fermentum]; for amylose (Km: 0.39 mg/ml, pH 5.0, 40°C, mutant enzyme E1405D) [Limosilactobacillus fermentum]; for amylose (Km: 0.61 mg/ml, pH 5.0, 40°C, mutant enzyme D991H) [Limosilactobacillus fermentum]; for amylose (Km: 0.35 mg/ml, pH 5.0, 40°C, mutant enzyme T1400E) [Limosilactobacillus fermentum]
kcat: 0.1615 s-1 for amylose (pH 5.0, 40°C, mutant enzyme E1405D) [Limosilactobacillus fermentum]; 0.269 s-1 for amylose (pH 5.0, 40°C, mutant enzyme A1398Y) [Limosilactobacillus fermentum]; 0.4295 s-1 for amylose (pH 5.0, 40°C, wild-type enzyme) [Limosilactobacillus fermentum]; 0.629 s-1 for amylose (pH 5.0, 40°C, mutant enzyme G1028R) [Limosilactobacillus fermentum]; 0.64 s-1 for amylose (pH 5.0, 40°C, mutant enzyme D991H) [Limosilactobacillus fermentum]; 0.8 s-1 for amylose (pH 5.0, 40°C, mutant enzyme T1400E) [Limosilactobacillus fermentum]
Variants: A1398Y (the mutant shows decreased total activity and slightly increased hydrolytic activity, leading to low transglucosylase efficiency) [Limosilactobacillus fermentum]; D991H (the mutant has relatively higher total activity but is more hydrolytic than the wild-type enzyme. The mutant enzyme has increased temperature optimum of 45°C) [Limosilactobacillus fermentum]; D991N (besides native (alpha1->4) and (alpha1->3) linkages,the mutant shows 10% (alpha1->6) linkage increases compared to 1% for wild-type in products. The orientation of acceptor binding in the mutant is favorable for (alpha1->6) linkage synthesis) [Limosilactobacillus fermentum]; E1405D (the mutant displays lower total activity and lower hydrolytic activity and slightly decreased transglucosylase efficiency) [Limosilactobacillus fermentum]; G1028R (besides native (alpha1->4) and (alpha1->3) linkages,the mutant shows 8% (alpha1->6) linkage increases compared to 1% for wild-type in products. The orientation of acceptor binding in the mutant is favorable for (alpha1->6) linkage synthesis) [Limosilactobacillus fermentum]; G1028R (the mutant shows decreased total activity and slightly increased hydrolytic activity, leading to low transglucosylase efficiency. The mutant enzyme has increased temperature optimum of 45°C) [Limosilactobacillus fermentum]; T1400E (the mutant has relatively higher total activity but is more hydrolytic than the wild-type enzyme) [Limosilactobacillus fermentum]
Subunits: x * 110000, SDS-PAGE [Limosilactobacillus fermentum]
Molecular weight: 110000 Da (SDS-PAGE) [Limosilactobacillus fermentum]
pH optimum: 5 [Limosilactobacillus fermentum]
Cloning: expression in Escherichia coli BL21 (DE3) [Limosilactobacillus fermentum]
Purification: Ni-NTA affinity chromatography [Limosilactobacillus fermentum]
Names used: 4,3-alpha-GTase [Limosilactobacillus fermentum]; GtfB [Limosilactobacillus fermentum]